Relations of Homo sapiens WDR86 in Comparative Toxicogenomics Database, through Pathway Commons
Gene-to-gene relations here were derived automatically, often by joining two papers through a shared chemical. They need not mean that one gene acts on the other.

WDR86 has its expression controlled by NOG [PMID 27188386].
WDR86 is affected by 2-palmitoylglycerol [PMID 37199045]; Resveratrol [PMID 23557933]; acrylamide [PMID 32763439, 35032568]; aflatoxin B1 [PMID 30157460]; all-trans-retinoic acid [PMID 21934132]; benzo[a]pyrene [PMID 27901495, 30157460]; bisphenol A [PMID 27685785]; calcitriol [PMID 26485663]; dorsomorphin [PMID 27188386]; methylmercury chloride [PMID 28001369]; sodium arsenite [PMID 34032870]; triclosan [PMID 30510588]; valproic acid [PMID 23179753, 25192806, 25979313, 26272509, 27188386, 29154799].